propane-1,2-diol hydro-lyase
KEGG reaction R02376

Equation
Propane-1,2-diol <=> Propanal + H2O

Compounds
- H2O (C00001, H2O)
- Propanal (C00479, C3H6O)
- Propane-1,2-diol (C00583, C3H8O2)

Substrate-product pairs
- Propanal / Propane-1,2-diol (RC00707)

Pathways
- Propanoate metabolism (map00640)
- Metabolic pathways (map01100)

Enzymes
- propanediol dehydratase (EC 4.2.1.28)

Orthologs
- propanediol dehydratase large subunit (pduC, K01699)
- propanediol dehydratase medium subunit (pduD, K13919)
- propanediol dehydratase small subunit (pduE, K13920)

Cross-references
- RHEA: 14572
